Organism: Neisseria meningitidis serogroup C / serotype 2a (strain ATCC 700532 / DSM 15464 / FAM18)

Sub-pathway: UDP from UMP (UMPK route)
Step 1 of 1: Uridylate kinase, gene pyrH (NMC2082), UniProt A1KWH8, EC 2.7.4.22
  UMP + ATP = UDP + ADP [RHEA:24400]
  Regulation: Inhibited by UTP.
  Location: Cytoplasm
  Function: Catalyzes the reversible phosphorylation of UMP to UDP.
  Evidence for the pathway: by sequence model

Sub-pathway: CTP from UDP
Step 2 of 2: CTP synthase, gene pyrG (NMC1471), UniProt A1KUX8, EC 6.3.4.2
  UTP + L-glutamine + ATP + H2O = CTP + L-glutamate + ADP + phosphate + 2 H(+) [RHEA:26426]
  L-glutamine + H2O = L-glutamate + NH4(+) [RHEA:15889]
  UTP + NH4(+) + ATP = CTP + ADP + phosphate + 2 H(+) [RHEA:16597]
  Regulation: Allosterically activated by GTP, when glutamine is the substrate; GTP has no effect on the reaction when ammonia is the substrate. The allosteric effector GTP functions by stabilizing the protein conformation that binds the tetrahedral intermediate(s) formed during glutamine hydrolysis. Inhibited by the product CTP, via allosteric rather than competitive inhibition.
  Evidence for the pathway: by sequence model

Pathway: CTP biosynthesis via de novo pathway (pyrimidine metabolism) in Neisseria meningitidis serogroup C / serotype 2a (strain ATCC 700532 / DSM 15464 / FAM18).
